# Globoside Globo-Lex-9 (t18:0)

SwissLipids class SLM:000758222.
Synonyms: beta-D-Gal-(1->4)-[alpha-L-Fuc-(1->3)]-beta-D-GlcNAc-(1->6)-[beta-D-Gal-(1->3)]-beta-D-GalNAc-(1->3)-alpha-D-Gal-(1->4)-beta-D-Gal-(1->4)-beta-D-Glc-(1<->1')-ceramide(t18:0)
Parent class: Globoside Globo-Lex-9
Formula: C71H124N3O43R
SMILES: [C@H]([C@@H]([C@@H](CCCCCCCCCCCCCC)O)O)(NC(=O)*)CO[C@@H]1O[C@@H]([C@@H](O[C@@H]2O[C@@H]([C@H](O[C@@H]3[C@@H]([C@@H](O[C@H]4[C@@H]([C@H]([C@@H](O)[C@H](O4)CO[C@H]5[C@@H]([C@H]([C@H](O[C@@H]6O[C@@H]([C@H](O)[C@@H]([C@H]6O)O)CO)[C@H](O5)CO)O[C@H]7O[C@@H]([C@H](O)[C@@H]([C@H]7O)O)C)NC(C)=O)O[C@@H]8O[C@@H]([C@H](O)[C@@H]([C@H]8O)O)CO)NC(C)=O)[C@H]([C@H](O3)CO)O)O)[C@@H]([C@H]2O)O)CO)[C@@H]([C@H]1O)O)CO
ChEBI: CHEBI:141034
Lipid structures in the class: 85